FcGR signaling pathway in antibody resistant NLC
SIRPα Suppresses Response to Therapeutic Antibodies by Nurse Like Cells From Chronic Lymphocytic Leukemia Patients. Yu-Chen Enya Chen, et al. Front Immunol. 2020;11:610523. PMC7859087, F8

Overview of FcγR signaling pathway in antibody resistant NLC. Therapeutic antibody binding to cell-surface receptor, FcγR independently activates SYK/BTK and p110δ/AKT pathways. Activation of SIRPα by tumor cell CD47 (not shown) activates SHP1 phosphatase that suppresses SYK activity.

Automatic matches of the figure's words to Homo sapiens gene names (unchecked): SIRPA, PTPN6, SYK, BTK, WDTC1
